# Menabitan hydrochloride (USAN)
KEGG drug D04907

## Properties
- Formula: C37H56N2O3. 2HCl
- Exact mass: 648.3824
- Mol weight: 649.77

## Efficacy
- Analgesic

## Comment
- Cannabinol derivative

## Cross-references
- CAS: 58019-50-4
- PubChem: 47206667
- LigandBox: D04907
